Acyl-Coenzyme A dehydrogenase family, member 9 (gene ACAD9, UniProt Q3MHJ6, BMDBP00902)

Organism: Bos taurus
Type: enzyme
General function: Lipid transport and metabolism

Associated metabolites
FAD